Benzo(a)pyrene
Gallus gallus, Comparative Toxicogenomics Database, MeSH D001564

Benzo(a)pyrene results in decreased susceptibility to protein:
- FGF2 (PMID 20876236)
